Deacylation: reactions of human microbiome metabolites

Source: MiMeDB, the Microbial Metabolites Database

Reactions (main precursor => main product):
CL(10:0/12:0/16:0/28:1(9Z)) => Capric acid; enzyme: Cardiolipin-specific deacylase 1, mitochondrial; found in 1 microbe; source PathBank
CL(10:0/12:0/16:0/30:0) => Capric acid; enzyme: Cardiolipin-specific deacylase 1, mitochondrial; found in 1 microbe; source PathBank
CL(10:0/12:0/16:1(11Z)/22:0) => Capric acid; enzyme: Cardiolipin-specific deacylase 1, mitochondrial; found in 1 microbe; source PathBank
CL(10:0/12:0/16:1(11Z)/22:1(11Z)) => Capric acid; enzyme: Cardiolipin-specific deacylase 1, mitochondrial; found in 1 microbe; source PathBank
CL(10:0/12:0/16:1(11Z)/22:1(9Z)) => Capric acid; enzyme: Cardiolipin-specific deacylase 1, mitochondrial; found in 1 microbe; source PathBank
CL(10:0/12:0/16:1(11Z)/24:0) => Capric acid; enzyme: Cardiolipin-specific deacylase 1, mitochondrial; found in 1 microbe; source PathBank
CL(10:0/12:0/16:1(11Z)/24:1(11Z)) => Capric acid; enzyme: Cardiolipin-specific deacylase 1, mitochondrial; found in 1 microbe; source PathBank
CL(10:0/12:0/16:1(11Z)/24:1(9Z)) => Capric acid; enzyme: Cardiolipin-specific deacylase 1, mitochondrial; found in 1 microbe; source PathBank
CL(10:0/12:0/16:1(11Z)/26:0) => Capric acid; enzyme: Cardiolipin-specific deacylase 1, mitochondrial; found in 1 microbe; source PathBank
CL(10:0/12:0/16:1(11Z)/26:1(11Z)) => Capric acid; enzyme: Cardiolipin-specific deacylase 1, mitochondrial; found in 1 microbe; source PathBank
CL(10:0/12:0/16:1(11Z)/26:1(9Z)) => Capric acid; enzyme: Cardiolipin-specific deacylase 1, mitochondrial; found in 1 microbe; source PathBank
CL(10:0/12:0/16:1(11Z)/28:0) => Capric acid; enzyme: Cardiolipin-specific deacylase 1, mitochondrial; found in 1 microbe; source PathBank
CL(10:0/12:0/16:1(11Z)/28:1(11Z)) => Capric acid; enzyme: Cardiolipin-specific deacylase 1, mitochondrial; found in 1 microbe; source PathBank
CL(10:0/12:0/16:1(11Z)/28:1(9Z)) => Capric acid; enzyme: Cardiolipin-specific deacylase 1, mitochondrial; found in 1 microbe; source PathBank
CL(10:0/12:0/16:1(11Z)/30:0) => Capric acid; enzyme: Cardiolipin-specific deacylase 1, mitochondrial; found in 1 microbe; source PathBank
CL(10:0/12:0/16:1(9Z)/22:0) => Capric acid; enzyme: Cardiolipin-specific deacylase 1, mitochondrial; found in 1 microbe; source PathBank
CL(10:0/12:0/16:1(9Z)/22:1(11Z)) => Capric acid; enzyme: Cardiolipin-specific deacylase 1, mitochondrial; found in 1 microbe; source PathBank
CL(10:0/12:0/16:1(9Z)/22:1(9Z)) => Capric acid; enzyme: Cardiolipin-specific deacylase 1, mitochondrial; found in 1 microbe; source PathBank
CL(10:0/12:0/16:1(9Z)/24:0) => Capric acid; enzyme: Cardiolipin-specific deacylase 1, mitochondrial; found in 1 microbe; source PathBank
CL(10:0/12:0/16:1(9Z)/24:1(11Z)) => Capric acid; enzyme: Cardiolipin-specific deacylase 1, mitochondrial; found in 1 microbe; source PathBank
CL(10:0/12:0/16:1(9Z)/24:1(9Z)) => Capric acid; enzyme: Cardiolipin-specific deacylase 1, mitochondrial; found in 1 microbe; source PathBank
CL(10:0/12:0/16:1(9Z)/26:0) => Capric acid; enzyme: Cardiolipin-specific deacylase 1, mitochondrial; found in 1 microbe; source PathBank
CL(10:0/12:0/16:1(9Z)/26:1(11Z)) => Capric acid; enzyme: Cardiolipin-specific deacylase 1, mitochondrial; found in 1 microbe; source PathBank
CL(10:0/12:0/16:1(9Z)/26:1(9Z)) => Capric acid; enzyme: Cardiolipin-specific deacylase 1, mitochondrial; found in 1 microbe; source PathBank
CL(10:0/12:0/16:1(9Z)/28:0) => Capric acid; enzyme: Cardiolipin-specific deacylase 1, mitochondrial; found in 1 microbe; source PathBank
CL(10:0/12:0/16:1(9Z)/28:1(11Z)) => Capric acid; enzyme: Cardiolipin-specific deacylase 1, mitochondrial; found in 1 microbe; source PathBank
CL(10:0/12:0/16:1(9Z)/28:1(9Z)) => Capric acid; enzyme: Cardiolipin-specific deacylase 1, mitochondrial; found in 1 microbe; source PathBank
CL(10:0/12:0/16:1(9Z)/30:0) => Capric acid; enzyme: Cardiolipin-specific deacylase 1, mitochondrial; found in 1 microbe; source PathBank
CL(10:0/12:0/18:0/18:0) => Capric acid; enzyme: Cardiolipin-specific deacylase 1, mitochondrial; found in 1 microbe; source PathBank
CL(10:0/12:0/18:0/20:0) => Capric acid; enzyme: Cardiolipin-specific deacylase 1, mitochondrial; found in 1 microbe; source PathBank
CL(10:0/12:0/18:0/20:1(11Z)) => Capric acid; enzyme: Cardiolipin-specific deacylase 1, mitochondrial; found in 1 microbe; source PathBank
CL(10:0/12:0/18:0/20:1(13Z)) => Capric acid; enzyme: Cardiolipin-specific deacylase 1, mitochondrial; found in 1 microbe; source PathBank
CL(10:0/12:0/18:0/22:0) => Capric acid; enzyme: Cardiolipin-specific deacylase 1, mitochondrial; found in 1 microbe; source PathBank
CL(10:0/12:0/18:0/22:1(11Z)) => Capric acid; enzyme: Cardiolipin-specific deacylase 1, mitochondrial; found in 1 microbe; source PathBank
CL(10:0/12:0/18:0/22:1(9Z)) => Capric acid; enzyme: Cardiolipin-specific deacylase 1, mitochondrial; found in 1 microbe; source PathBank
CL(10:0/12:0/18:0/24:0) => Capric acid; enzyme: Cardiolipin-specific deacylase 1, mitochondrial; found in 1 microbe; source PathBank
CL(10:0/12:0/18:0/24:1(11Z)) => Capric acid; enzyme: Cardiolipin-specific deacylase 1, mitochondrial; found in 1 microbe; source PathBank
CL(10:0/12:0/18:0/24:1(9Z)) => Capric acid; enzyme: Cardiolipin-specific deacylase 1, mitochondrial; found in 1 microbe; source PathBank
penicillin => 6-aminopenicillanic acid; enzyme: Penicillin G acylase; found in 6 microbes, among them Escherichia coli, Lysinibacillus sphaericus, Pseudomonas sp. SE83, Bacillus megaterium; source RHEA
Water => Niacinamide; enzyme: NAD-dependent protein deacylase; found in 9 microbes, among them Proteus mirabilis, Salmonella enterica, Escherichia coli, pseudotuberculosis, Shigella flexneri, Yersinia pestis; source RHEA
Water => Niacinamide; enzyme: NAD-dependent protein deacylase; found in 2 microbes, among them Coprinopsis cinerea, Candida albicans; source RHEA
Water => Niacinamide; enzyme: NAD-dependent protein deacylase; found in 57 microbes, among them Thermococcus sibiricus, Archaeoglobus fulgidus, Pyrococcus horikoshii, Thermococcus kodakarensis, Methanopyrus kandleri, Pyrococcus furiosus, Pyrobaculum aerophilum, Pyrococcus abyssi, Aeropyrum pernix, Mycobacterium avium, Mycobacterium smegmatis, Proteus mirabilis, Helicobacter pylori, Salmonella enterica, Mycobacterium bovis, Escherichia coli, Mycobacterium tuberculosis, Campylobacter jejuni, Thermus thermophilus, Methylococcus capsulatus, pseudotuberculosis, Bdellovibrio bacteriovorus, Leptospira interrogans serovar Copenhageni str. Fiocruz L1-130, Vibrio vulnificus, Rhodopirellula baltica, Helicobacter hepaticus, Shigella flexneri, Vibrio parahaemolyticus, Pseudomonas syringae, Pseudomonas putida, thetaiotaomicron, Shewanella oneidensis, Leptospira interrogans serovar Lai str. 56601, Corynebacterium efficiens, Corynebacterium glutamicum, Thermoanaerobacter tengcongensis, Ralstonia solanacearum, Yersinia pestis, Caulobacter crescentus, Mycobacterium leprae, Pasteurella multocida, Pseudomonas aeruginosa, Vibrio cholerae, Deinococcus radiodurans, Aggregatibacter actinomycetemcomitans, Coprinopsis cinerea, Candida albicans; source RHEA
CL(10:0(3-OH)/12:0(3-OH)/10:0(3-OH)/12:0(3-OH)) => 2-MLCL(10:0(3-OH)/12:0(3-OH)/10:0(3-OH)/0:0); enzyme: Cardiolipin-specific deacylase 1, mitochondrial; found in 2 microbes, among them Saccharomyces cerevisiae, Schizosaccharomyces pombe; source RHEA
CL(10:0(3-OH)/15:0cyclo/10:0(3-OH)/15:0cyclo) => 2-MLCL(10:0(3-OH)/15:0cyclo/10:0(3-OH)/0:0); enzyme: Cardiolipin-specific deacylase 1, mitochondrial; found in 2 microbes, among them Saccharomyces cerevisiae, Schizosaccharomyces pombe; source RHEA
CL(10:0(3-OH)/17:0cycw7c/10:0(3-OH)/17:0cycw7c) => 2-MLCL(10:0(3-OH)/17:0cycw7c/10:0(3-OH)/0:0); enzyme: Cardiolipin-specific deacylase 1, mitochondrial; found in 2 microbes, among them Saccharomyces cerevisiae, Schizosaccharomyces pombe; source RHEA
CL(10:0(3-OH)/17:0cycw7c/14:0/14:0) => 2-MLCL(10:0(3-OH)/0:0/14:0/14:0); enzyme: Cardiolipin-specific deacylase 1, mitochondrial; found in 2 microbes, among them Saccharomyces cerevisiae, Schizosaccharomyces pombe; source RHEA
CL(10:0(3-OH)/19:0cycv8c/10:0(3-OH)/19:0cycv8c) => 2-MLCL(10:0(3-OH)/19:0cycv8c/10:0(3-OH)/0:0); enzyme: Cardiolipin-specific deacylase 1, mitochondrial; found in 2 microbes, among them Saccharomyces cerevisiae, Schizosaccharomyces pombe; source RHEA
CL(10:0(3-OH)/19:iso/10:0(3-OH)/19:iso) => 2-MLCL(10:0(3-OH)/19:iso/10:0(3-OH)/0:0); enzyme: Cardiolipin-specific deacylase 1, mitochondrial; found in 2 microbes, among them Saccharomyces cerevisiae, Schizosaccharomyces pombe; source RHEA
CL(10:0/10:0/10:0/10:0) => 2-MLCL(10:0/0:0/10:0/10:0); enzyme: Cardiolipin-specific deacylase 1, mitochondrial; found in 2 microbes, among them Saccharomyces cerevisiae, Schizosaccharomyces pombe; source RHEA
CL(10:0/10:0/10:0/28:0) => 2-MLCL(10:0/0:0/10:0/28:0); enzyme: Cardiolipin-specific deacylase 1, mitochondrial; found in 2 microbes, among them Saccharomyces cerevisiae, Schizosaccharomyces pombe; source RHEA
CL(10:0/10:0/10:0/30:0) => 2-MLCL(10:0/0:0/10:0/30:0); enzyme: Cardiolipin-specific deacylase 1, mitochondrial; found in 2 microbes, among them Saccharomyces cerevisiae, Schizosaccharomyces pombe; source RHEA
CL(10:0/10:0/12:0/26:0) => 2-MLCL(10:0/0:0/12:0/26:0); enzyme: Cardiolipin-specific deacylase 1, mitochondrial; found in 2 microbes, among them Saccharomyces cerevisiae, Schizosaccharomyces pombe; source RHEA
CL(10:0/10:0/12:0/28:0) => 2-MLCL(10:0/0:0/12:0/28:0); enzyme: Cardiolipin-specific deacylase 1, mitochondrial; found in 2 microbes, among them Saccharomyces cerevisiae, Schizosaccharomyces pombe; source RHEA
CL(10:0/10:0/12:0/28:1(11Z)) => 2-MLCL(10:0/0:0/12:0/28:1(11Z)); enzyme: Cardiolipin-specific deacylase 1, mitochondrial; found in 2 microbes, among them Saccharomyces cerevisiae, Schizosaccharomyces pombe; source RHEA
CL(10:0/10:0/12:0/30:0) => 2-MLCL(10:0/0:0/12:0/30:0); enzyme: Cardiolipin-specific deacylase 1, mitochondrial; found in 2 microbes, among them Saccharomyces cerevisiae, Schizosaccharomyces pombe; source RHEA
CL(10:0/10:0/14:0/24:0) => 2-MLCL(10:0/0:0/14:0/24:0); enzyme: Cardiolipin-specific deacylase 1, mitochondrial; found in 2 microbes, among them Saccharomyces cerevisiae, Schizosaccharomyces pombe; source RHEA
CL(10:0/10:0/14:0/26:0) => 2-MLCL(10:0/0:0/14:0/26:0); enzyme: Cardiolipin-specific deacylase 1, mitochondrial; found in 2 microbes, among them Saccharomyces cerevisiae, Schizosaccharomyces pombe; source RHEA
CL(10:0/10:0/14:0/26:1(11Z)) => 2-MLCL(10:0/0:0/14:0/26:1(11Z)); enzyme: Cardiolipin-specific deacylase 1, mitochondrial; found in 2 microbes, among them Saccharomyces cerevisiae, Schizosaccharomyces pombe; source RHEA
CL(10:0/10:0/14:0/28:0) => 2-MLCL(10:0/0:0/14:0/28:0); enzyme: Cardiolipin-specific deacylase 1, mitochondrial; found in 2 microbes, among them Saccharomyces cerevisiae, Schizosaccharomyces pombe; source RHEA
CL(10:0/10:0/14:0/28:1(11Z)) => 2-MLCL(10:0/0:0/14:0/28:1(11Z)); enzyme: Cardiolipin-specific deacylase 1, mitochondrial; found in 2 microbes, among them Saccharomyces cerevisiae, Schizosaccharomyces pombe; source RHEA
CL(10:0/10:0/14:0/30:0) => 2-MLCL(10:0/0:0/14:0/30:0); enzyme: Cardiolipin-specific deacylase 1, mitochondrial; found in 2 microbes, among them Saccharomyces cerevisiae, Schizosaccharomyces pombe; source RHEA
CL(10:0/10:0/14:1(11Z)/26:0) => 2-MLCL(10:0/0:0/14:1(11Z)/26:0); enzyme: Cardiolipin-specific deacylase 1, mitochondrial; found in 2 microbes, among them Saccharomyces cerevisiae, Schizosaccharomyces pombe; source RHEA
CL(10:0/10:0/14:1(11Z)/26:1(11Z)) => 2-MLCL(10:0/0:0/14:1(11Z)/26:1(11Z)); enzyme: Cardiolipin-specific deacylase 1, mitochondrial; found in 2 microbes, among them Saccharomyces cerevisiae, Schizosaccharomyces pombe; source RHEA
CL(10:0/10:0/14:1(11Z)/28:0) => 2-MLCL(10:0/0:0/14:1(11Z)/28:0); enzyme: Cardiolipin-specific deacylase 1, mitochondrial; found in 2 microbes, among them Saccharomyces cerevisiae, Schizosaccharomyces pombe; source RHEA
CL(10:0/10:0/14:1(11Z)/28:1(11Z)) => 2-MLCL(10:0/0:0/14:1(11Z)/28:1(11Z)); enzyme: Cardiolipin-specific deacylase 1, mitochondrial; found in 2 microbes, among them Saccharomyces cerevisiae, Schizosaccharomyces pombe; source RHEA
CL(10:0/10:0/14:1(11Z)/30:0) => 2-MLCL(10:0/0:0/14:1(11Z)/30:0); enzyme: Cardiolipin-specific deacylase 1, mitochondrial; found in 2 microbes, among them Saccharomyces cerevisiae, Schizosaccharomyces pombe; source RHEA
CL(10:0/10:0/14:1(9Z)/26:0) => 2-MLCL(10:0/0:0/14:1(9Z)/26:0); enzyme: Cardiolipin-specific deacylase 1, mitochondrial; found in 2 microbes, among them Saccharomyces cerevisiae, Schizosaccharomyces pombe; source RHEA
CL(10:0/10:0/14:1(9Z)/26:1(11Z)) => 2-MLCL(10:0/0:0/14:1(9Z)/26:1(11Z)); enzyme: Cardiolipin-specific deacylase 1, mitochondrial; found in 2 microbes, among them Saccharomyces cerevisiae, Schizosaccharomyces pombe; source RHEA
CL(10:0/10:0/14:1(9Z)/28:0) => 2-MLCL(10:0/0:0/14:1(9Z)/28:0); enzyme: Cardiolipin-specific deacylase 1, mitochondrial; found in 2 microbes, among them Saccharomyces cerevisiae, Schizosaccharomyces pombe; source RHEA
CL(10:0/10:0/14:1(9Z)/28:1(11Z)) => 2-MLCL(10:0/0:0/14:1(9Z)/28:1(11Z)); enzyme: Cardiolipin-specific deacylase 1, mitochondrial; found in 2 microbes, among them Saccharomyces cerevisiae, Schizosaccharomyces pombe; source RHEA
CL(10:0/10:0/14:1(9Z)/30:0) => 2-MLCL(10:0/0:0/14:1(9Z)/30:0); enzyme: Cardiolipin-specific deacylase 1, mitochondrial; found in 2 microbes, among them Saccharomyces cerevisiae, Schizosaccharomyces pombe; source RHEA
CL(10:0/10:0/15:0/25:0) => 2-MLCL(10:0/0:0/15:0/25:0); enzyme: Cardiolipin-specific deacylase 1, mitochondrial; found in 2 microbes, among them Saccharomyces cerevisiae, Schizosaccharomyces pombe; source RHEA
CL(10:0/10:0/15:0/25:1(11Z)) => 2-MLCL(10:0/0:0/15:0/25:1(11Z)); enzyme: Cardiolipin-specific deacylase 1, mitochondrial; found in 2 microbes, among them Saccharomyces cerevisiae, Schizosaccharomyces pombe; source RHEA
CL(10:0/10:0/15:0/25:1(9Z)) => 2-MLCL(10:0/0:0/15:0/25:1(9Z)); enzyme: Cardiolipin-specific deacylase 1, mitochondrial; found in 2 microbes, among them Saccharomyces cerevisiae, Schizosaccharomyces pombe; source RHEA
CL(10:0/10:0/15:0/27:0) => 2-MLCL(10:0/0:0/15:0/27:0); enzyme: Cardiolipin-specific deacylase 1, mitochondrial; found in 2 microbes, among them Saccharomyces cerevisiae, Schizosaccharomyces pombe; source RHEA
CL(10:0/10:0/15:0/27:1(11Z)) => 2-MLCL(10:0/0:0/15:0/27:1(11Z)); enzyme: Cardiolipin-specific deacylase 1, mitochondrial; found in 2 microbes, among them Saccharomyces cerevisiae, Schizosaccharomyces pombe; source RHEA
CL(10:0/10:0/15:0/27:1(9Z)) => 2-MLCL(10:0/0:0/15:0/27:1(9Z)); enzyme: Cardiolipin-specific deacylase 1, mitochondrial; found in 2 microbes, among them Saccharomyces cerevisiae, Schizosaccharomyces pombe; source RHEA
CL(10:0/10:0/15:0/29:0) => 2-MLCL(10:0/0:0/15:0/29:0); enzyme: Cardiolipin-specific deacylase 1, mitochondrial; found in 2 microbes, among them Saccharomyces cerevisiae, Schizosaccharomyces pombe; source RHEA
CL(10:0/10:0/15:1(11Z)/25:0) => 2-MLCL(10:0/0:0/15:1(11Z)/25:0); enzyme: Cardiolipin-specific deacylase 1, mitochondrial; found in 2 microbes, among them Saccharomyces cerevisiae, Schizosaccharomyces pombe; source RHEA